superpathway of anthocyanin biosynthesis (from delphinidin 3-O-glucoside)

16 reactions in ModelSEED biochemistry, ordered through shared intermediates.

1. R07879 (rxn07669): UDP-glucose + Mirtillin <=> UDP + H+ + Delphinidin 3-O-sophoroside. EC 2.4.1.-; dG'0 -1.4 +/- 0.6 kcal/mol (eQuilibrator)
2. RXN-8178.c (rxn24666): Mirtillin + UDP-GLUCOSE <=> UDP + H+ + Delphinidin 3-O-sophoroside. EC 2.4.1.-; dG'0 -2.1 +/- 0.5 kcal/mol (eQuilibrator)
3. R07911 (rxn07701): UDP-glucose + Mirtillin => UDP + H+ + Delphin. EC 2.4.1.-; dG'0 -18.2 +/- 0.5 kcal/mol (eQuilibrator)
4. UDP-glucose:anthocyanin 3'-O-beta-D-glucosyltransferase (rxn07702): UDP-glucose + Delphin => UDP + H+ + Delphinidin 3,5,3'-triglucoside. EC 2.4.1.238; dG'0 -18.3 +/- 0.5 kcal/mol (eQuilibrator)
5. RXN-8232.c (rxn24709): Caffeoyl-CoA + Delphinidin 3,5,3'-triglucoside <=> CoA + delphinidin 3-O-glucosyl-5-O-caffeoylglucoside-3'-O-glucoside. EC 2.3.1.-; dG'0 -2.5 +/- 0.6 kcal/mol (eQuilibrator)
6. RXN-8235.c (rxn24713): Caffeoyl-CoA + delphinidin 3-O-glucosyl-5-O-caffeoylglucoside-3'-O-glucoside <=> CoA + Gentiodelphin. EC 2.3.1.-; dG'0 -2.5 +/- 0.6 kcal/mol (eQuilibrator)
7. anthocyanin 6''-O-malonyltransferase (rxn24689): Malonyl-CoA + Mirtillin <=> CoA + delphinidin 3-O-(6''-O-malonyl)-beta-glucoside. EC 2.3.1.171; dG'0 0.3 +/- 0.6 kcal/mol (eQuilibrator)
8. UDP-glucose:delphinidin 3-O-(6''-O-malonyl)-beta-D-glucoside 3'-O-glucosyltransferase (rxn24690): delphinidin 3-O-(6''-O-malonyl)-beta-glucoside + UDP-GLUCOSE => UDP + H+ + Delphinidin 3-O-(6''-O-malonyl)-beta-glucoside-3'-O-beta-glucoside. dG'0 -18.7 +/- 0.4 kcal/mol (eQuilibrator)
9. UDP-glucose:delphinidin 3-O-(6''-O-malonyl)-beta-D-glucoside-3'-O-beta-D-glucoside 5'-O-glucosyltransferase (rxn07704): UDP-glucose + Delphinidin 3-O-(6''-O-malonyl)-beta-glucoside-3'-O-beta-glucoside => UDP + H+ + Ternatin C5. EC 2.4.1.249; dG'0 -18.8 +/- 0.5 kcal/mol (eQuilibrator)
10. RXN-8228.c (rxn24707): Mirtillin + UDP-GLUCOSE => UDP + H+ + Delphin. EC 2.4.1.-; dG'0 -18.8 +/- 0.4 kcal/mol (eQuilibrator)
11. RXN-8231.c (rxn24708): Delphin + UDP-GLUCOSE => UDP + H+ + Delphinidin 3,5,3'-triglucoside. EC 2.4.1.238; dG'0 -19.0 +/- 0.4 kcal/mol (eQuilibrator)
12. UA3'5'GZ (rxn24692): Delphinidin 3-O-(6''-O-malonyl)-beta-glucoside-3'-O-beta-glucoside + UDP-GLUCOSE => UDP + H+ + Ternatin C5. dG'0 -19.5 +/- 0.4 kcal/mol (eQuilibrator)
13. RXN-8233.c (rxn24710): Caffeoyl-CoA + Delphin <=> CoA + delphinidin 3-O-glucosyl-5-O-caffeoylglucoside. EC 2.3.1.153; dG'0 -2.5 +/- 0.6 kcal/mol (eQuilibrator)
14. RXN-8234.c (rxn24711): delphinidin 3-O-glucosyl-5-O-caffeoylglucoside + UDP-GLUCOSE => UDP + H+ + delphinidin 3-O-glucosyl-5-O-caffeoylglucoside-3'-O-glucoside. EC 2.4.1.-; dG'0 -19.0 +/- 0.4 kcal/mol (eQuilibrator)
15. UDP-glucose:delphinidin 3-O-(6''-O-malonyl)-beta-D-glucoside 3'-O-glucosyltransferase (rxn37349): UDP-glucose + delphinidin 3-O-(6''-O-malonyl)-beta-glucoside => UDP + H+ + Delphinidin 3-O-(6''-O-malonyl)-beta-glucoside-3'-O-beta-glucoside. dG'0 -18.0 +/- 0.5 kcal/mol (eQuilibrator)
16. RXN-8234.c.metaexp.CPD-12575 (rxn37350): UDP-glucose + delphinidin 3-O-glucosyl-5-O-caffeoylglucoside => UDP + H+ + delphinidin 3-O-glucosyl-5-O-caffeoylglucoside-3'-O-glucoside. EC 2.4.1.-; dG'0 -18.3 +/- 0.5 kcal/mol (eQuilibrator)

Classes: Anthocyanin Biosynthesis; Flavonoid Biosynthesis; Phenylpropanoid Derivative Biosynthesis; Secondary Metabolite Biosynthesis

Contains: gentiodelphin biosynthesis; ternatin C5 biosynthesis